Relations of Homo sapiens goralatide in Recon X, through Pathway Commons
The pairs below are inferred automatically from reactions and complexes. Any citations are for those, not for the pair itself.

goralatide is produced from Lys-Pro [PMID 11244003].
goralatide is used to produce Lys-Pro [PMID 11244003].